A compound

## Properties
Formula: C20H32O3
Exact mass: 320.2351
Mol weight: 320.47

## Pathways
Arachidonic acid metabolism (map00590)
Metabolic pathways (map01100)
Aldosterone synthesis and secretion (map04925)

## Classification
Lipids > FA  Fatty acyls > FA03 Eicosanoids > FA0306 Hydroxy/hydroperoxyeicosatetraenoic acids

This compound is 12(R)-HETE.
KEGG compound C14822
Also called: (5Z,8Z,10E,14Z)-(12R)-12-Hydroxyeicosa-5,8,10,14-tetraenoic acid; (5Z,8Z,10E,14Z)-(12R)-12-Hydroxyicosa-5,8,10,14-tetraenoic acid

## Cross-references
PubChem: 17395820
ChEBI: 34144
LIPIDMAPS: LMFA03060008
KNApSAcK: C00000424
J-GLOBAL: J260.110I
